Phosphatidylethanolamine biosynthesis in Neisseria meningitidis serogroup C / serotype 2a (strain ATCC 700532 / DSM 15464 / FAM18)

Class: Phospholipid metabolism

Sub-pathway: phosphatidylethanolamine from CDP-diacylglycerol
Step 2 of 2: Phosphatidylserine decarboxylase proenzyme, gene psd (NMC0942), UniProt A1KTN1, EC 4.1.1.65
  a 1,2-diacyl-sn-glycero-3-phospho-L-serine + H(+) = a 1,2-diacyl-sn-glycero-3-phosphoethanolamine + CO2 [RHEA:20828]
  Cofactors: pyruvate
  Location: Cell membrane; Peripheral membrane protein
  Evidence for the pathway: by sequence model
